# ATP deaminase
EC 3.5.4.18
Class: Hydrolases > Acting on carbon-nitrogen bonds, other than peptide bonds > In cyclic amidines
Systematic name: ATP aminohydrolase
Also called: adenosine triphosphate deaminase

[Reaction]
- ATP + H2O = ITP + NH3

[Reactions in KEGG]
- ATP + H2O <=> ITP + Ammonia (R00088)

[Substrates]
- ATP; H2O

[Products]
- ITP; NH3

[History]
- EC 3.5.4.18 created 1972

[References]
- Chung ST and Aida K. Purification and properties of ATP deaminase from Microsporum audouini. J Biochem (Tokyo) 61:1-9 (1967) PMID:6048966
